MNXR159380: 2-lysophosphatidylethanolamine O-acyl transferase (16:1(9Z)/16:0)

Reaction: Phosphatidylethanolamine(16:1(9Z)/16:0) (MNXM1093856) + CoA (MNXM727276) = hexadecanoyl-CoA (MNXM1106160) + a 1-acyl-sn-glycero-3-phosphoethanolamine (n-C16:1) (MNXM6601)
Not balanced or not checked.
Compounds:
- Phosphatidylethanolamine(16:1(9Z)/16:0) (MNXM1093856; biggM:pe1619Z160)
- CoA (MNXM727276; chebi:57287), C21H32N7O16P3S, charge -4, SMILES CC(C)(COP(=O)([O-])OP(=O)([O-])OC[C@H]1O[C@@H](N2C=NC3=C2N=CN=C3N)[C@H](O)[C@@H]1OP(=O)([O-])[O-])[C@@H](O)C(=O)NCCC(=O)NCCS
- hexadecanoyl-CoA (MNXM1106160; chebi:57379), C37H62N7O17P3S, charge -4, SMILES CCCCCCCCCCCCCCCC(=O)SCCNC(=O)CCNC(=O)[C@H](O)C(C)(C)COP(=O)([O-])OP(=O)([O-])OC[C@H]1O[C@@H](N2C=NC3=C2N=CN=C3N)[C@H](O)[C@@H]1OP(=O)([O-])[O-]
- a 1-acyl-sn-glycero-3-phosphoethanolamine (n-C16:1) (MNXM6601; metacycM:CPD0-2151), C21H42NO7P, charge 0, SMILES CCCCCCCCC=CCCCCCC(=O)OC[C@@H](O)COP(=O)([O-])OCC[NH3+]

The same reaction in each source database:
- BiGG LPEAT_HDE_PALM_sn2_c (2-lysophosphatidylethanolamine O-acyl transferase (16:1(9Z)/16:0)): Coenzyme A + Phosphatidylethanolamine(16:1(9Z)/16:0) = Palmitoyl-CoA (n-C16:0CoA) + 1-Acyl-sn-glycero-3-phosphoethanolamine (n-C16:1)
